SEL1 protein
KEGG ortholog K14026
Symbol: SEL1, SEL1L

Pathways:
Protein processing in endoplasmic reticulum (map04141)

Diseases:
Neurodevelopmental disorder with dysmorphic facies (H02535)

Genes in model organisms:
Homo sapiens (human): SEL1L, SEL1L2
Mus musculus (house mouse): Sel1l, Sel1l2
Drosophila melanogaster (fruit fly): Hrd3
Caenorhabditis elegans (nematode): sel-1
Arabidopsis thaliana (thale cress): EBS5, AT1G73570
Rattus norvegicus (rat): Sel1l2, Sel1l
Danio rerio (zebrafish): sel1l
Schizosaccharomyces pombe (fission yeast): hrd3, hrd302
Oryza sativa japonica (Japanese rice): HRD3

References:
Mueller B et al. SEL1L, the homologue of yeast Hrd3p, is involved in protein dislocation from the mammalian ER. J Cell Biol 175:261-70 (2006) doi:10.1083/jcb.200605196
Lilley BN and Ploegh HL. Multiprotein complexes that link dislocation, ubiquitination, and extraction of misfolded proteins from the endoplasmic reticulum membrane. Proc Natl Acad Sci U S A 102:14296-301 (2005) doi:10.1073/pnas.0505014102
